A KEGG ortholog group

Pathways:
  Autophagy - yeast (map04138)

Functional classification:
  KEGG Orthology (KO) > Brite Hierarchies > Protein families: genetic information processing > Transcription factors
  Transcription factors > Eukaryotic type > Basic leucine zipper (bZIP) > AP-1(-like) components, Fungal regulators

The ortholog described above: general control protein GCN4
KEGG ortholog K09464
Symbol: GCN4

Genes in model organisms:
  Saccharomyces cerevisiae (budding yeast): GCN4

References:
  Staschke KA et al. Integration of general amino acid control and target of rapamycin (TOR) regulatory pathways in nitrogen assimilation in yeast. J Biol Chem 285:16893-911 (2010) doi:10.1074/jbc.M110.121947
